Major metabolic pathways contributing to cellular energy production
The Role of the Ketogenic Diet in Modulating Biochemical Pathophysiology in Psychiatric and Neurodegenerative Disorders. Yoo Been Chang, et al. Int J Mol Sci. 2026 Jun;27(11). PMC13257008, F1

Schematic representation of the major metabolic pathways contributing to cellular energy production. Glucose enters the cell through GLUT transporters and is converted through glycolysis into pyruvate, which feeds into the mitochondrial Krebs cycle when oxaloacetate is available. Glycogen serves as an intracellular glucose reserve, while the pentose phosphate pathway generates ribose-5-phosphate and NADPH (Nicotinamide adenine dinucleotide phosphate) for biosynthesis and redox balance. Fatty acids and ketone bodies enter mitochondria and are converted to acetyl-CoA and contributing to the Krebs cycle. Ketone bodies enter a cell via a monocarboxylate transporter (MCT). All pathways converge on oxidative phosphorylation to produce ATP

Candidate Homo sapiens genes, from OCR of the figure and alias matching: SLC16A1, MCAT, MCPH1, SLC2A1, DECR1, ATP8A2
